Ortholog: AN1-type zinc finger protein 5/6
KEGG ortholog K24687
Symbol: ZFAND5_6

## Functional classification
  KEGG Orthology (KO) > Brite Hierarchies > Protein families: signaling and cellular processes > Domain-containing proteins not elsewhere classified
  Domain-containing proteins not elsewhere classified > Zinc finger domain-containing proteins > AN1-type zinc finger domain-containing proteins

## Genes in model organisms
  Homo sapiens (human): ZFAND6, ZFAND5
  Mus musculus (house mouse): Zfand5, Zfand6
  Drosophila melanogaster (fruit fly): drn
  Rattus norvegicus (rat): Zfand6, Zfand5
  Danio rerio (zebrafish): zfand6, zfand5b, zgc:77486, zfand5a

## References
  Scott DA et al. Identification and mutation analysis of a cochlear-expressed, zinc finger protein gene at the DFNB7/11 and dn hearing-loss loci on human chromosome 9q and mouse chromosome 19. Gene 215:461-9 (1998) PMID:9758550
  Duan W et al. Cloning and characterization of AWP1, a novel protein that associates with serine/threonine kinase PRK1 in vivo. Gene 256:113-21 (2000) doi:10.1016/s0378-1119(00)00365-6
